Operon: glcC
Species: Escherichia coli K-12 MG1655
Database: RegulonDB 14.5
Location: 3128272-3129036, forward strand
Promoter sequences: the transcription start is the capital letter

Genes in order:
1. glcC (b2980): DNA-binding transcriptional dual regulator GlcC

Transcription units:
- glcC, from promoter glcCp (sigma70), start -66 from glcC, sequence ccagctctgtgaccttgtcttggttaactcaatgttaaattgatgtaacataatcacttaCgtgatgtgcgtgttttgcga; activated by CRP-cyclic-AMP; repressed by Cra, GlcC-glycolate, Fis. Strong evidence, PMID 8606183.
